Protective Role of STAT3 in NMDA and Glutamate-Induced Neuronal Death: Negative Regulatory Effect of SOCS3
Protective Role of STAT3 in NMDA and Glutamate-Induced Neuronal Death: Negative Regulatory Effect of SOCS3. Keun W. Park, et al. PLoS One. 2012;7(11):e50874. PMC3511325, F9

, IL-6/R or OSM activates the JAK/STAT3 pathway, which increases Bcl-xL expression and causes activation of the Akt signaling pathway in a STAT3-dependent manner. Increased Bcl-xL expression and binding to Bax, as well as Akt activation inhibits NMDA or glutamate-induced neuronal death. B, IL-6/R and OSM also induce SOCS3 expression in a STAT3-dependent fashion. SOCS3, in turn, modulates IL-6/R or OSM induced Bcl-xL expression and Akt signaling pathway in a negative regulatory manner, which contributes, in part, to NMDA or glutamate-induced neuronal death.

Text mining of the figure suggests these Homo sapiens genes: IL6, JAK2, JAK1, BAX, SOCS3, STAT3
